C4a-C6a:*-O6a:C1c+O4a-C1c+O6a; C7x-C6a:O7x+*-*+O6a:C1y+O6a-C1c+O6a; O7x-O1a:C7x-*:C1y-C1c
KEGG reaction class RC00816 (atom-type changes at the reaction centre, the different atoms and the matched atoms)

Substrate-product pairs:
  D-Glucarate / D-Glucuronolactone

Reactions:
  D-Glucuronolactone + NAD+ + 2 H2O <=> D-Glucarate + NADH + H+ (R02957)

Pathways:
  Ascorbate and aldarate metabolism (rn00053)
  Metabolic pathways (rn01100)

Orthologs:
  aldehyde dehydrogenase (NAD+) [EC:1.2.1.3] (K00128)
  aldehyde dehydrogenase family 9 member A1 [EC:1.2.1.47 1.2.1.3] (K00149)
  aldehyde dehydrogenase family 7 member A1 [EC:1.2.1.31 1.2.1.8 1.2.1.3] (K14085)
